Transcription factor: BMI1 (BMI1 proto-oncogene, polycomb ring finger)
Organism: Homo sapiens
Source: OmniPath curated transcription factor targets

Targets, with the resources that list them (3):
- BMI1 (BMI1 proto-oncogene, polycomb ring finger): SIGNOR; PMID 23239878
- CDKN2A (cyclin dependent kinase inhibitor 2A): SIGNOR; PMID 24392140
- TERT (telomerase reverse transcriptase): TRRUST; PMID 19903340
